Uncharacterized fimbrial-like protein YadN (yadN, b0141, UniProt P37050)

Organism: Escherichia coli K-12 MG1655
General function: cell adhesion
Specific function: Part of the yadCKLM-htrE-yadVN fimbrial operon. Could contribute to adhesion to various surfaces in specific environmental niches.

Gene Ontology:
Function: cell adhesion; pilus